EC 2.7.7.109: pyridinol guanylyltransferase

Class: Transferases (EC 2.-.-.-) > Transferring phosphorus-containing groups (EC 2.7.-.-) > Nucleotidyltransferases (EC 2.7.7.-)
Reaction catalysed:
- 6-carboxymethyl-3,5-dimethyl-4-hydroxypyridin-2-ol + GTP + H(+) = guanylylpyridinol + diphosphate
Rhea reactions: 6-carboxymethyl-3,5-dimethyl-4-hydroxypyridin-2-ol + GTP + H(+) = guanylylpyridinol + diphosphate (RHEA:85479)
Comments:
- The enzyme, characterized from the archaeon Methanococcus maripaludis, participates in the biosynthesis of the iron-guanylylpyridinol (FeGP) cofactor of EC 1.12.98.2.
Cofactors recorded on its proteins: Mg(2+) (2)
Pathways recorded on its proteins:
- Cofactor biosynthesis (2)

Swiss-Prot proteins (2 in 2 organisms):
- Methanocaldococcus jannaschii (strain ATCC 43067 / DSM 2661 / JAL-1 / JCM 10045 / NBRC 100440) (Methanococcus jannaschii): hcgB (Q57912)
- Methanococcus maripaludis (strain DSM 14266 / JCM 13030 / NBRC 101832 / S2 / LL): hcgB (Q6LX55)
